Ripretinib Predicted Metabolism Pathway (SMP0174724, PW176402)

Organism: Homo sapiens
Category: Metabolic

Description
Metabolites of Ripretinib are predicted with biotransformer.

Proteins
Cytochrome P450 3A4 (CYP3A4, P08684)

Compounds and other labels in the diagram
Liver

References
PMID 35536252, PMID 11181494, PMID 3460094, PMID 3267210